Pathway figure: Examples of pathways that may be activated by EP2R and EP4R
Paper: Prostaglandins in Bone: Bad Cop, Good Cop?. Katherine A. Blackwell, et al. Trends Endocrinol Metab. ;21(5):294-301. PMC2862787, Figure 1

Caption: Examples of pathways that may be activated by EP2R and EP4R. (i) Gαs may act via cAMP-gated channels to increase Ca2+ and Ca2+-dependent calcineurin signaling. Gαs may also act via (ii) cAMP to activate PKA or EPAC, leading to activation or inhibition of phosphorylation of extracellular signal-regulated kinase (ERK), a member of the mitogen-activated protein kinase (MAPK) family. (iii) Gαs may also act independently of cAMP to activate the MAPK pathway by transactivating epidermal growth factor receptor (EGFR) via Src. Potential target transcription factors include nuclear factor of activated T-cells (NFAT), cAMP-response element binding protein (CREB) and activator protein-1(AP-1).
